dinophysistoxin 2
Homo sapiens, Comparative Toxicogenomics Database, MeSH C076221

Dinophysistoxin 2 affects the expression of mRNA:
- CCNA1, CCNB2 (PMID 21512803)

Dinophysistoxin 2 results in decreased expression of mRNA:
- CDK2 (PMID 21512803)

Dinophysistoxin 2 affects the localization of protein:
- TP53 (PMID 21512803)
